Organism: Homo sapiens

Steps:

(1) TICAM1 deficiency blocks TLR3 pathway
Toll/IL-1R (TIR) domain-containing adaptor inducing IFN-beta (TRIF) protein, also known as TIR domain-containing adaptor molecule 1 (TICAM1), functions as an adaptor molecule in TLR3 and TLR4 signaling pathways. TRIF recruits to the activated receptor complex the downstream mediators such as TRAF3, TANK-binding kinase 1 (TBK1), receptor-interacting protein 1 (RIP1) and IFN regulatory factor 3 (IRF3). Sequencing the TRIF gene in a cohort of children with herpes simplex virus type 1 (HSV1) encephalitis (HSE) revealed two abnormalities that may predispose to HSE (Sancho-Shimizu V et al. 2011). The autosomal recessive form of TRIF deficiency was found to be due to a homozygous nonsense mutation (R141*) that resulted in a complete absence of the TRIF protein. Both the TLR3- and the TRIF-dependent TLR4 signaling pathways were abolished. The autosomal dominant form of the disease was found to be due to a heterozygous missense mutation (S186L), resulting in a dysfunctional protein. In this form of the disease, the TLR3 signaling pathway was impaired, whereas the TRIF-dependent TLR4 pathway was unaffected (Sancho-Shimizu V et al. 2011).
Failed reaction: it does not take place, and no products form. Normal inputs: 2 TICAM1 variants [cytosol] + viral dsRNA :TLR3 [endosome membrane]
Where:
  TICAM1 variants = any of TICAM1 R141*, TICAM1 S186L
  viral dsRNA :TLR3 = complex of TLR3 ligand, 2 TLR3
  TLR3 ligand = any of Rotavirus dsRNA, HSV1 dsRNA intermediate form, HCV dsRNA intermediate form, HBV dsRNA intermediate form, FLUAV dsRNA Stranded
PMID: 22105173

Participating genes (2): TICAM1, TLR3

Pathway: TICAM1 deficiency - HSE
Reactome R-HSA-5602566

Part of: Defects in Toll-like Receptor Cascades

Inborn errors of interferon immunity due to defects in toll like receptor 3 (TLR3)-mediated signaling underlie pathogenesis of herpes simplex virus type 1 (HSV1) encephalitis (HSE) in some children (Netea MG et al. 2012). Autosomal dominant (AD) and recessive (AR) deficiencies of (TIR) domain-containing adaptor inducing IFN-beta (TRIF or TICAM1) are also associated with impaired IFN production and predisposition to HSE in the course of primary infection by HSV1 (Sancho-Shimizu V et al. 2011).
PMID: 22105173, 22610250